Organism: Arabidopsis thaliana
Source: miRTarBase

Repressed targets (2):
- AT1G51480, disease resistance protein (CC-NBS-LRR class) family protein: Degradome (Functional MTI (Weak)), PMID 18542052
- AT5G43740, Disease resistance protein (CC-NBS-LRR class) family: Degradome (Functional MTI (Weak)), PMID 18542052

microRNA: ath-miR472-3p
